A KEGG ortholog group

## Diseases
Hereditary gingival fibromatosis (H01250)

## Functional classification
KEGG Orthology (KO) > Brite Hierarchies > Protein families: genetic information processing > Transcription factors
Transcription factors > Eukaryotic type > Zinc finger > Other zinc fingers

The ortholog described above: zinc finger protein 862
KEGG ortholog K28074
Symbol: ZNF862

## Genes in model organisms
Homo sapiens (human): ZNF862
Rattus norvegicus (rat): Zfp862

## References
Wu J et al. A novel gene ZNF862 causes hereditary gingival fibromatosis. Elife 11:66646 (2022) doi:10.7554/eLife.66646
